Curated chemical-gene interactions, Comparative Toxicogenomics Database
Organism: Homo sapiens

The compound results in decreased expression of protein:
- SHBG (PMID 17961146)

Interactions in context:
- the compound results in increased expression of and affects the localization of AR protein (PMID 17364004)

Compound: Oxandrolone (MeSH D010074)
